IL-20 receptor cytokines and their receptors
IL-20 receptor cytokines in autoimmune diseases. Jun Chen, et al. J Leukoc Biol. 2018 Nov;104(5):953-959. PMC6298946, Figure 1

IL-19, IL-20 and IL-24 signal through the heterodimeric receptor, IL-20RA/IL-20RB complex. In addition, IL-20 and IL-24 have another heterodimeric receptor, which composed of IL-22RA1 and IL-20RB. Both receptors signal through the STAT-JAK signaling pathway.

Candidate Homo sapiens genes, from OCR of the figure and alias matching: IL24, IL19, IL22RA1, IL20RB
